Candidate Homo sapiens genes, from OCR of the figure and alias matching: GADD45A, BAX, GRK2

Caption: Cellular response to oxidative stress mediating by β-adrenergic response and sirtuins involvement. The ROS induce GRK2 hyperactivity that determines desensitization and internalization of β ARs with induction of cardiac hypertrophy (via AKT/NFkB pathway), apoptosis and senescence (by inhibition of FOXOs). Sirtuins (and their activators) are able to counteract these actions by direct effects on different molecules. ROS, reactive oxygen species; CR, caloric restriction; Ac, acetyl; P, phosphoryl. ↓ activation; ⊥ inhibition.
Paper: Adrenergic signaling and oxidative stress: a role for sirtuins?. Graziamaria Corbi, et al. Front Physiol. 2013;4:324. PMC3820966, Figure 1
Pathway figure: Cellular response to oxidative stress mediating by Beta-adrenergic response and sirtuins involvement
